# Congenital hyperthyroidism
KEGG disease H01269
Category: Endocrine and metabolic disease

Congenital hyperthyroidism is a rare clinical condition, and in most cases, it is a transient disorder caused by maternal Graves disease associated with the transplacental passage of maternal thyroid-stimulating antibodies. Germline mutations of thyrotropin receptor (TSHR) gene determining a constitutive activation of the receptor were identified as a molecular cause of congenital nonautoimmune hyperthyroidism. TSHR gene mutations also cause the familial gestational hyperthyroidism, that is characterized by thyrotoxicosis and hyperemesis gravidarum.

Genes
  TSHR (thyroid stimulating hormone receptor)

Networks
  TRH-TSH-TH signaling (nt06322)

Subgroups
  Familial gestational hyperthyroidism (HTFG)
  Hyperthyroidism non-autoimmune (HTNA)

Classification
  Human diseases in ICD-11 classification > 05 Endocrine, nutritional or metabolic diseases > Endocrine diseases > Disorders of the thyroid gland or thyroid hormones system > 5A02  Thyrotoxicosis
  Pathway-based classification of diseases > Endocrine system > nt06322  TRH-TSH-TH signaling

Cross-references
  ICD-11: 5A02
  MeSH: C563786 C566384
  OMIM: 603373 609152

References
  Agretti P et al. Sporadic congenital nonautoimmune hyperthyroidism caused by P639S mutation in thyrotropin receptor gene. Eur J Pediatr 171:1133-7 (2012) doi:10.1007/s00431-012-1702-z
  Asteria C. TSH receptor gene mutations and familial gestational hyperthyroidism. Eur J Endocrinol 141:93-4 (1999) doi:10.1530/eje.0.1410093
  Leung AM et al. Perchlorate, iodine and the thyroid. Best Pract Res Clin Endocrinol Metab 24:133-41 (2010) PMID:20172477 [drug]
